Possible Homo sapiens genes, matched automatically to the figure's text: EREG, ERBB4, KRAS, BRAF

Caption: Oncogenic mutations for the upregulation of EREG expression.Notes: Oncogenic mutations in the EGFR, KRAS, or BRAF genes result in activation of the MEK/ERK signaling pathway, which in turn upregulates EREG expression. Overproduced EREG can stimulate the EGFR/ErbB receptors to activate multiple downstream signaling pathways, including the PI3K/AKT pathway through an autocrine loop mechanism.Abbreviations: EREG, epiregulin; MEK, mitogen-activated protein kinase/extracellular signal-regulated kinase; ERK, extracellular signal-regulated kinase; PI3K, Phosphoinositide 3-kinase; AKT, AKT8 virus oncogene cellular homolog.
Paper: Epiregulin as a therapeutic target in non-small-cell lung cancer. Noriaki Sunaga, et al. Lung Cancer (Auckl). 2015;6:91-98. PMC5217521, Figure 2
Pathway figure: Oncogenic mutations for the upregulation of EREG expression.Notes: Oncogenic mutations in the EGFR, KRAS, or BRAF genes result in activation of the MEK/ERK signaling pathway, which in turn upregulates EREG expression
